RHEA:69631: N(4)-{beta-D-GlcNAc-(1->2)-alpha-D-Man-(1->3)-[alpha-D-Man-(1->3)-{alpha-D-Man-(1->6)}-alpha-D-Man-(1->6)]-beta-D-Man-(1->4)-beta-D-GlcNAc-(1->4)-beta-D-GlcNAc}-asparaginyl-[protein] + UDP-N-acetyl-alpha-D-glucosamine = N(4)-{beta-D-GlcNAc-(1->2)-[beta-D-GlcNAc-(1->4)]-alpha-D-Man-(1->3)-[alpha-D-Man-(1->3)-{alpha-D-Man-(1->6)}-alpha-D-Man-(1->6)]-beta-D-Man-(1->4)-beta-D-GlcNAc-(1->4)-beta-D-GlcNAc}-asparaginyl-[protein] + UDP + H(+)

Participants:
- N(4)-{beta-D-GlcNAc-(1->2)-alpha-D-Man-(1->3)-[alpha-D-Man-(1->3)-{alpha-D-Man-(1->6)}-alpha-D-Man-(1->6)]-beta-D-Man-(1->4)-beta-D-GlcNAc-(1->4)-beta-D-GlcNAc}-asparaginyl-[protein]: GENERIC:17739; reactive part N(4)-{beta-D-GlcNAc-(1->2)-alpha-D-Man-(1->3)-[alpha-D-Man-(1->3)-{alpha-D-Man-(1->6)}-alpha-D-Man-(1->6)]-beta-D-Man-(1->4)-beta-D-GlcNAc-(1->4)-beta-D-GlcNAc}-Asn residue (CHEBI:187880)
- UDP-N-acetyl-alpha-D-glucosamine [UDP-N-acetyl-α-D-glucosamine(2−)]: CHEBI:57705; formula C17H25N3O17P2, charge -2; SMILES CC(=O)N[C@H]1[C@@H](OP(=O)([O-])OP(=O)([O-])OC[C@H]2O[C@@H](n3ccc(=O)[nH]c3=O)[C@H](O)[C@@H]2O)O[C@H](CO)[C@@H](O)[C@@H]1O
- N(4)-{beta-D-GlcNAc-(1->2)-[beta-D-GlcNAc-(1->4)]-alpha-D-Man-(1->3)-[alpha-D-Man-(1->3)-{alpha-D-Man-(1->6)}-alpha-D-Man-(1->6)]-beta-D-Man-(1->4)-beta-D-GlcNAc-(1->4)-beta-D-GlcNAc}-asparaginyl-[protein]: GENERIC:17740; reactive part N(4)-{beta-D-GlcNAc-(1->2)-[beta-D-GlcNAc-(1->4)]-alpha-D-Man-(1->3)-[alpha-D-Man-(1->3)-{alpha-D-Man-(1->6)}-alpha-D-Man-(1->6)]-beta-D-Man-(1->4)-beta-D-GlcNAc-(1->4)-beta-D-GlcNAc}-Asn residue (CHEBI:187881)
- UDP [UDP(3−)]: CHEBI:58223; formula C9H11N2O12P2, charge -3; SMILES O=c1ccn([C@@H]2O[C@H](COP(=O)([O-])OP(=O)([O-])[O-])[C@@H](O)[C@H]2O)c(=O)[nH]1
- H(+) [hydron]: CHEBI:15378; formula H, charge 1; SMILES [H+]
Reaction SMILES (left to right): *N[C@@H](CC(=O)N[C@@H]1O[C@H](CO)[C@@H](O[C@@H]2O[C@H](CO)[C@@H](O[C@@H]3O[C@H](CO[C@H]4O[C@H](CO[C@H]5O[C@H](CO)[C@@H](O)[C@H](O)[C@@H]5O)[C@@H](O)[C@H](O[C@H]5O[C@H](CO)[C@@H](O)[C@H](O)[C@@H]5O)[C@@H]4O)[C@@H](O)[C@H](O[C@H]4O[C@H](CO)[C@@H](O)[C@H](O)[C@@H]4O[C@@H]4O[C@H](CO)[C@@H](O)[C@H](O)[C@H]4NC(C)=O)[C@@H]3O)[C@H](O)[C@H]2NC(C)=O)[C@H](O)[C@H]1NC(C)=O)C(*)=O.CC(=O)N[C@H]1[C@@H](OP(=O)([O-])OP(=O)([O-])OC[C@H]2O[C@@H](N3C=CC(=O)NC3=O)[C@H](O)[C@@H]2O)O[C@H](CO)[C@@H](O)[C@@H]1O>>*N[C@@H](CC(=O)N[C@@H]1O[C@H](CO)[C@@H](O[C@@H]2O[C@H](CO)[C@@H](O[C@@H]3O[C@H](CO[C@H]4O[C@H](CO[C@H]5O[C@H](CO)[C@@H](O)[C@H](O)[C@@H]5O)[C@@H](O)[C@H](O[C@H]5O[C@H](CO)[C@@H](O)[C@H](O)[C@@H]5O)[C@@H]4O)[C@@H](O)[C@H](O[C@H]4O[C@H](CO)[C@@H](O[C@@H]5O[C@H](CO)[C@@H](O)[C@H](O)[C@H]5NC(C)=O)[C@H](O)[C@@H]4O[C@@H]4O[C@H](CO)[C@@H](O)[C@H](O)[C@H]4NC(C)=O)[C@@H]3O)[C@H](O)[C@H]2NC(C)=O)[C@H](O)[C@H]1NC(C)=O)C(*)=O.O=C1C=CN([C@@H]2O[C@H](COP(=O)([O-])OP(=O)([O-])[O-])[C@@H](O)[C@H]2O)C(=O)N1.[H+]
Status: approved, chemically balanced.

Enzymes curated in Swiss-Prot (12 proteins, 10 organisms):
- Homo sapiens (Human): MGAT4A, Alpha-1,3-mannosyl-glycoprotein 4-beta-N-acetylglucosaminyltransferase A (Q9UM21; physiological direction left-to-right; experimental; PMID:17006639); MGAT4B, Alpha-1,3-mannosyl-glycoprotein 4-beta-N-acetylglucosaminyltransferase B (Q9UQ53; physiological direction left-to-right; experimental; PMID:17006639)
- Bos taurus (Bovine): MGAT4A, Alpha-1,3-mannosyl-glycoprotein 4-beta-N-acetylglucosaminyltransferase A (O77836; physiological direction left-to-right; by similarity)
- Danio rerio (Zebrafish) (Brachydanio rerio): mgat4bQ9UQ53, Alpha-1,3-mannosyl-glycoprotein 4-beta-N-acetylglucosaminyltransferase B (Q6GMK0; physiological direction left-to-right; by similarity)
- Gallus gallus (Chicken): MGAT4A, Alpha-1,3-mannosyl-glycoprotein 4-beta-N-acetylglucosaminyltransferase A (Q5F407; physiological direction left-to-right; by similarity)
- Macaca fascicularis (Crab-eating macaque) (Cynomolgus monkey): MGAT4A, Alpha-1,3-mannosyl-glycoprotein 4-beta-N-acetylglucosaminyltransferase A (Q4R854; physiological direction left-to-right; by similarity)
- Mus musculus (Mouse): Mgat4b, Alpha-1,3-mannosyl-glycoprotein 4-beta-N-acetylglucosaminyltransferase B (Q812F8; physiological direction left-to-right; by similarity); Mgat4a, Alpha-1,3-mannosyl-glycoprotein 4-beta-N-acetylglucosaminyltransferase A (Q812G0; physiological direction left-to-right; by similarity)
- Pongo abelii (Sumatran orangutan) (Pongo pygmaeus abelii): MGAT4A, Alpha-1,3-mannosyl-glycoprotein 4-beta-N-acetylglucosaminyltransferase A (Q5REP8; physiological direction left-to-right; by similarity)
- Rattus norvegicus (Rat): Mgat4a, Alpha-1,3-mannosyl-glycoprotein 4-beta-N-acetylglucosaminyltransferase A (Q5M854; physiological direction left-to-right; by similarity)
- Xenopus laevis (African clawed frog): mgat4a, Alpha-1,3-mannosyl-glycoprotein 4-beta-N-acetylglucosaminyltransferase A (Q6GQI7; physiological direction left-to-right; by similarity)
- Xenopus tropicalis (Western clawed frog) (Silurana tropicalis): mgat4a, Alpha-1,3-mannosyl-glycoprotein 4-beta-N-acetylglucosaminyltransferase A (A4IID1; physiological direction left-to-right; by similarity)

Literature: PMID:17006639
